# arginine/serine-rich coiled-coil protein 2
KEGG ortholog K24595
Symbol: RSRC2

[Functional classification]
- KEGG Orthology (KO) > Not Included in Pathway or Brite > Unclassified: signaling and cellular processes > Signaling proteins

[Genes in model organisms]
- Homo sapiens (human): RSRC2
- Mus musculus (house mouse): Rsrc2
- Caenorhabditis elegans (nematode): ZC262.2
- Rattus norvegicus (rat): Rsrc2
- Danio rerio (zebrafish): rsrc2

[References]
- Kurehara H et al. A novel gene, RSRC2, inhibits cell proliferation and affects survival in esophageal cancer patients. Int J Oncol 30:421-8 (2007) PMID:17203224
